Candidate Homo sapiens genes, from OCR of the figure and alias matching: MTHFD1, MTR, MTHFR, VIT

Caption: Contribution of MTHFR, MTR and MTHFD1 in the folate metabolic pathway. 5,10-Methylenetetrahydrofolate (5,10-CH2-THF) is either oxidized by MTHFD1 dehydrogenase to 5,10-methenyltetrahydrofolate (5,10-CHTHF) or reduced by MTHFR to 5-methyltetrahydrofolate (5-CH3-THF). Methionine synthase (MTR) uses 5-CH3-THF as a methyl group donor to remethylate homocysteine (Hcy) to methionine (Met). Methionine adenosyltransferase converts methionine to Sadenosylmethionine (SAM), which donates a methyl group to various methyl transferases, including catechol-O-methyltransferase (COMT). Methylation of L-dopa is catalyzed by COMT, which drives the production of S- adenosylhomocysteine (SAH), which can be reversibly hydrolyzed to Hcy. The production of Hcy is regulated by the enzymes MTR, cystathionine β-synthase, and betaine-Hcy methyltransferase. B-vitamins including folate, vitamin B6, and vitamin B12 are cofactors for these enzymes, and deficiencies of these cofactors can lead to elevated Hcy.
Paper: Homocysteine Level and Mechanisms of Injury in Parkinson's Disease as Related to MTHFR, MTR, and MTHFD1 Genes Polymorphisms and L-Dopa Treatment. Agata Rozycka, et al. Curr Genomics. 2013 Dec;14(8):534-542. PMC3924248, F1
Pathway figure: Contribution of MTHFR, MTR and MTHFD1 in the folate metabolic pathway
